A lipid-related gene of Homo sapiens (LIPID MAPS Proteome Database).

EC Number: 2.1.1.-
Function: N5-glutamine methyltransferase responsible for the methylation of the GGQ triplet of the mitochondrial translation release factor MTRF1L.
Similarity: Belongs to the protein N5-glutamine methyltransferase family.
Subcellular Location: Mitochondrion .
GO function: DNA binding (IEA); N-methyltransferase activity (IEA); protein methyltransferase activity (IEA)
GO process: DNA methylation (IEA)
GO component: mitochondrion (IEA)
Domains: DNA methylase, N-6 adenine-specific, conserved site; Modification methylase HemK; N6 adenine-specific DNA methyltransferase, D21 class; Protein-(glutamine-N5) methyltransferase, release factor-specific; S-adenosyl-L-methionine-dependent methyltransferase

Together, these records describe HEMK1, HemK methyltransferase family member 1 (Homo sapiens).